Fosl1 (MGI:MGI:107179)
Organism: Mus musculus
Type: Gene Ontology causal activity model

Annotated activities:
- Fosl1 has RNA polymerase II transcription regulatory region sequence-specific DNA binding [direct assay: PMID 19289495]
- Fosl1 acts causally upstream of or within vitellogenesis [mutant phenotype: PMID 11044407]
- Fosl1 acts causally upstream of or within cellular response to stimulus (occurs in fibroblast) [direct assay: PMID 9294610]
- Fosl1 acts causally upstream of or within in utero embryonic development [mutant phenotype: PMID 11044407]
- Fosl1 acts causally upstream of or within placenta blood vessel development [mutant phenotype: PMID 11044407]